Pathway figure: Pathogenesis of HMGB1 in psoriasis
Paper: HMGB1: new biomarker and therapeutic target of autoimmune and autoinflammatory skin diseases. Jinrong Fan, et al. Front Immunol. 2025;16(NA). PMC12040678, F3
Text mining of the figure suggests these Homo sapiens genes: TLR4, HMGB1, CD80, CD86, IL23R

Caption: Pathogenesis of HMGB1 in psoriasis. When the normal epidermis of patients with psoriasis is subjected to external stimuli, such as infection, injury and drug stimulation, human high mobility group protein 1 (HMGB1), produced by keratinocytes (KCs), is released into the extracellular space via autosecretion, after which it activates the nuclear factor-κB (NF-κB) p65 signalling pathway. The KC inflammasome is activated to promote the secretion of interleukin-18 (IL-18) by KCs. Simultaneously, the translocation of HMGB1 from the nucleus to the cytoplasm activates the receptor for advanced glycation end products (RAGE), Toll-like receptor 4 (TLR4), and the phospho- extracellular signal-regulated kinase1/2 (p-ERK1/2) pathways, as well as the expression of pro-inflammatory cytokines such as interleukin-1β (IL-1β), interleukin-6 (IL-6), and tumour necrosis factor-alpha (TNF-α).HMGB1 and IL-18 bind to RAGE and interleukin-18 receptor (IL-18R) located on the surface of T cells, respectively, which promotes the secretion of interferon-γ (IFNγ) and TNF-α by T helper 1 (Th1) cells and that of IL-17 by T helper 17 (Th17) cells. The binding of HMGB1 to TLR4 on the surface of Th17 cells promotes the transcription of retinoid-associated orphan receptor γt (RORγt) and the expression of interleukin-23 (IL-23). Additionally, HMGB1 interacts with TLR4 on monocytes, which stimulates the secretion of IL-1β and IL-6. IL-1β and IL-6 further enhance Th17 cell differentiation, thereby sustaining the inflammatory response. Various cytokines lead to the aggregation of neutrophils, gamma delta (γδ) T cells and dendritic cells (DCs), which forms a positive feedback loop that accelerates epidermal thickness and disease progression
